An enzyme

Reaction
  D-arabino-hex-3-ulose 6-phosphate = D-fructose 6-phosphate

Reactions in KEGG
  D-arabino-Hex-3-ulose 6-phosphate <=> D-Fructose 6-phosphate (R05339)
  D-arabino-Hex-3-ulose 6-phosphate <=> beta-D-Fructose 6-phosphate (R09780)

Substrates
  D-arabino-hex-3-ulose 6-phosphate

Products
  D-fructose 6-phosphate

Pathways
  Pentose phosphate pathway (map00030)
  Methane metabolism (map00680)
  Metabolic pathways (map01100)
  Microbial metabolism in diverse environments (map01120)

This enzyme is 6-phospho-3-hexuloisomerase.
EC 5.3.1.27
Class: Isomerases > Intramolecular oxidoreductases > Interconverting aldoses and ketoses, and related compounds
Systematic name: D-arabino-hex-3-ulose-6-phosphate isomerase
Also called: 3-hexulose-6-phosphate isomerase; phospho-3-hexuloisomerase; PHI; 6-phospho-3-hexulose isomerase; YckF

Comment
  This enzyme, along with EC 4.1.2.43, 3-hexulose-6-phosphate synthase, plays a key role in the ribulose-monophosphate cycle of formaldehyde fixation, which is present in many microorganisms that are capable of utilizing C1-compounds [1]. The hyperthermophilic and anaerobic archaeon Pyrococcus horikoshii OT3 constitutively produces a bifunctional enzyme that sequentially catalyses the reactions of EC 4.1.2.43 (3-hexulose-6-phosphate synthase) and this enzyme [4].

Orthologs
  3-hexulose-6-phosphate synthase / 6-phospho-3-hexuloisomerase (hps-phi, K13831)
  6-phospho-3-hexuloisomerase (hxlB, K08094)

History
  EC 5.3.1.27 created 2008

References
  Ferenci T et al. Purification and properties of 3-hexulose phosphate synthase and phospho-3-hexuloisomerase from Methylococcus capsulatus. Biochem J 144:477-86 (1974) PMID:4219834
  Yurimoto H et al. Assimilation, dissimilation, and detoxification of formaldehyde, a central metabolic intermediate of methylotrophic metabolism. Chem Rec 5:367-75 (2005) PMID:16278835
  Kato N et al. The physiological role of the ribulose monophosphate pathway in bacteria and archaea. Biosci Biotechnol Biochem 70:10-21 (2006) PMID:16428816
  Orita I et al. The archaeon Pyrococcus horikoshii possesses a bifunctional enzyme for formaldehyde fixation via the ribulose monophosphate pathway. J Bacteriol 187:3636-42 (2005) PMID:15901685
  Martinez-Cruz LA et al. Crystal structure of MJ1247 protein from M. jannaschii at 2.0 A resolution infers a molecular function of 3-hexulose-6-phosphate isomerase. Structure 10:195-204 (2002) PMID:11839305
  Taylor EJ et al. Cloning, purification and characterization of the 6-phospho-3-hexulose isomerase YckF from Bacillus subtilis. Acta Crystallogr D Biol Crystallogr 57:1138-40 (2001) PMID:11468398
